Organism: Homo sapiens
Source: CellPhoneDB v5

Ligand -> receptor pairs (+ joins subunits):
1. NPFF -> NPFFR1 (ligand-receptor)
2. NPFF -> NPFFR2 (ligand-receptor)
3. NPPA -> NPR1 (ligand-receptor)
4. NPS -> NPSR1 (ligand-receptor)
5. NPW -> NPBWR1 (ligand-receptor)
6. NPW -> NPBWR2 (ligand-receptor)
7. NPB -> NPBWR1 (ligand-receptor)
8. NPB -> NPBWR2 (ligand-receptor)

Ligand-side genes: NPB (Neuropeptide B); NPFF (Pro-FMRFamide-related neuropeptide FF); NPPA (Natriuretic peptides A); NPS (Neuropeptide S); NPW (Neuropeptide W)
Receptor genes: NPBWR1 (Neuropeptides B/W receptor type 1); NPBWR2 (Neuropeptides B/W receptor type 2); NPFFR1 (Neuropeptide FF receptor 1); NPFFR2 (Neuropeptide FF receptor 2); NPR1 (Atrial natriuretic peptide receptor 1); NPSR1 (Neuropeptide S receptor)

Signalling family: Signaling by Neuropeptide precursor